Cholesterol metabolism in Homo sapiens (part 1 of 2)
Subsystem of Recon3D, a genome-scale metabolic model of Homo sapiens. It holds 242 reactions and 37 genes.

reaction | equation | compartment | EC | gene rule | PMID
Hydroxymethylglutaryl-CoA lyase | Hydroxymethylglutaryl CoA → Acetoacetate + Acetyl-CoA | peroxisome/glyoxysome | 4.1.3.4 | HMGCL | -
(S)-3-Hydroxy-3-methylglutaryl-CoA acetoacetyl-CoA-lyase (CoA-acetylating) Synthesis and degradation of ketone bodies / Valine, leucine and isoleucine degradation / Butanoate metabolism EC:2.3.3.10 | CoA + H+ + Hydroxymethylglutaryl CoA ⇌ Acetoacetyl-CoA + Acetyl-CoA + H2O | peroxisome/glyoxysome | 2.3.3.10 | HMGCS1 | -
Acetyl-CoA:acetyl-CoA C-acetyltransferase | 2 Acetyl-CoA → Acetoacetyl-CoA + CoA | peroxisome/glyoxysome | 2.3.1.9 | ACAT2 | -
Squalene synthase | 2 Farnesyl diphosphate + H+ + NADPH → NADP+ + 2 Diphosphate + Squalene | endoplasmic reticulum | 2.5.1.21 | FDFT1 | -
Squalene epoxidase  endoplasmic reticular  NADP | H+ + NADPH + O2 + Squalene → S Squalene 2 3 epoxide + H2O + NADP+ | endoplasmic reticulum | 1.14.13.132, 1.14.99.7, 1.14.14.17 | SQLE | -
Lanosterol synthase | S Squalene 2 3 epoxide → Lanosterol | endoplasmic reticulum | 5.4.99.7 | LSS | -
Cytochrome P450 lanosterol 14-alpha-demethylase | 2 H+ + Lanosterol + 3 NADPH + 3 O2 → 4 4 dimethylcholesta 8 14 24 trienol + Formate + 4 H2O + 3 NADP+ | endoplasmic reticulum | - | CYP51A1 | -
C-14 sterol reductase | 4 4 dimethylcholesta 8 14 24 trienol + H+ + NADPH → 4 4 dimethylzymosterol + NADP+ | endoplasmic reticulum | - | TM7SF2 | -
C-4 sterol methyl oxidase (4,4-dimethylzymosterol) | 4 4 dimethylzymosterol + 3 H+ + 3 NADPH + 3 O2 → 4 Methylzymosterol intermediate 1 + 4 H2O + 3 NADP+ | endoplasmic reticulum | - | MSMO1 | -
C-3 sterol dehydrogenase (4-methylzymosterol) | 4 Methylzymosterol intermediate 1 + NAD+ → 4 Methylzymosterol intermediate 2 + CO2 + H+ + NADH | endoplasmic reticulum | 5.3.3.1 | NSDHL | -
C-4 methyl sterol oxidase | 4 Methylzymosterol intermediate 2 + NADP+ + O2 → CO2 + H+ + NADPH + Zymosterol intermediate 2 | endoplasmic reticulum | - | NSDHL | -
C-3 sterol keto reductase (zymosterol) | H+ + NADPH + Zymosterol intermediate 2 → NADP+ + Zymosterol | endoplasmic reticulum | - | HSD17B4 | -
24-dehydrocholesterol reductase [Precursor] | FADH2 + Zymosterol → FAD + 5alpha-cholest-8-en-3beta-ol | endoplasmic reticulum | - | DHCR24 | -
3-beta-hydroxysteroid-delta(8),delta(7)-isomerase | 5alpha-cholest-8-en-3beta-ol → 5alpha-Cholest-7-en-3beta-ol | endoplasmic reticulum | 5.3.3.5 | EBP | -
Lathosterol oxidase | H+ + 5alpha-Cholest-7-en-3beta-ol + NADPH + O2 → Cholesta-5,7-dien-3beta-ol + 2 H2O + NADP+ | endoplasmic reticulum | 1.14.21.6 | SC5D or CYP7A1 | -
7-dehydrocholesterol reductase | Cholesta-5,7-dien-3beta-ol + H+ + NADPH → Chsterol c + NADP+ | endoplasmic reticulum | 1.3.1.21 | DHCR7 | -
Acyl Coenzyme A:Cholesterol O-Acyltransferase | Chsterol c + Dodecanoyl-CoA (n-C12:0CoA) → Cholest-5-En-3Beta-Yl Dodecanoate + CoA | endoplasmic reticulum | - | SOAT1 or SOAT2 | -
Steryl-Ester Acylhydrolase | Cholest-5-En-3Beta-Yl Dodecanoate + H2O → Chsterol c + Dodecanoate (n-C12:0) + H+ | endoplasmic reticulum | - | LIPA or CEL | -
Acyl Coenzyme A:Cholesterol O-Acyltransferase | Tridecanoyl Coenzyme A + Chsterol c → Cholesterol-Ester-Tridec + CoA | endoplasmic reticulum | - | SOAT1 or SOAT2 | -
Steryl-Ester Acylhydrolase | Cholesterol-Ester-Tridec + H2O → Tridecanoic Acid + Chsterol c + H+ | endoplasmic reticulum | - | LIPA or CEL | -
Acyl Coenzyme A:Cholesterol O-Acyltransferase | 5Z-Tetradecenoyl Coenzyme A + Chsterol c → Cholesterol-Ester-5-Tetra + CoA | endoplasmic reticulum | - | SOAT1 or SOAT2 | -
Steryl-Ester Acylhydrolase | Cholesterol-Ester-5-Tetra + H2O → 5Z-Tetradecenoic Acid + Chsterol c + H+ | endoplasmic reticulum | - | LIPA or CEL | -
Acyl Coenzyme A:Cholesterol O-Acyltransferase | 10Z-Heptadecenoyl Coenzyme A + Chsterol c → Cholest-5-En-3B-Yl (9Z-Heptadecenoate) + CoA | endoplasmic reticulum | - | SOAT1 or SOAT2 | -
Steryl-Ester Acylhydrolase | Cholest-5-En-3B-Yl (9Z-Heptadecenoate) + H2O → 10Z-Heptadecenoic Acid + Chsterol c + H+ | endoplasmic reticulum | - | LIPA or CEL | -
Acyl Coenzyme A:Cholesterol O-Acyltransferase | 9Z-Heptadecenoyl Coenzyme A + Chsterol c → Cholesterol-Ester-9-Heptade + CoA | endoplasmic reticulum | - | SOAT1 or SOAT2 | -
Steryl-Ester Acylhydrolase | Cholesterol-Ester-9-Heptade + H2O → 9Z-Heptadecenoic Acid + Chsterol c + H+ | endoplasmic reticulum | - | LIPA or CEL | -
Acyl Coenzyme A:Cholesterol O-Acyltransferase | 13Z-Octadecenoyl Coenzyme A + Chsterol c → Cholesterol-Ester-13-Octade + CoA | endoplasmic reticulum | - | SOAT1 or SOAT2 | -
Steryl-Ester Acylhydrolase | Cholesterol-Ester-13-Octade + H2O → 13Z-Octadecenoic Acid + Chsterol c + H+ | endoplasmic reticulum | - | LIPA or CEL | -
Acyl Coenzyme A:Cholesterol O-Acyltransferase | Chsterol c + Vaccenyl coenzyme A → Cholesterol-Ester-Cis-Vac + CoA | endoplasmic reticulum | - | SOAT1 or SOAT2 | -
Steryl-Ester Acylhydrolase | Cholesterol-Ester-Cis-Vac + H2O → Chsterol c + H+ + Vaccenic acid | endoplasmic reticulum | - | LIPA or CEL | -
Acyl Coenzyme A:Cholesterol O-Acyltransferase | Chsterol c + Linoelaidyl coenzyme A → Cholesterol-Ester-6,9-Octa + CoA | endoplasmic reticulum | - | SOAT1 or SOAT2 | -
Steryl-Ester Acylhydrolase | Cholesterol-Ester-6,9-Octa + H2O → Chsterol c + H+ + Linoelaidic acid (all trans C18:2) | endoplasmic reticulum | - | LIPA or CEL | -
Acyl Coenzyme A:Cholesterol O-Acyltransferase | 13Z-Eicosenoyl Coenzyme A + Chsterol c → Cholesterol-Ester-13-Eicose + CoA | endoplasmic reticulum | - | SOAT1 or SOAT2 | -
Steryl-Ester Acylhydrolase | Cholesterol-Ester-13-Eicose + H2O → 13Z-Eicosenoic Acid + Chsterol c + H+ | endoplasmic reticulum | - | LIPA or CEL | -
Acyl Coenzyme A:Cholesterol O-Acyltransferase | 8Z,11Z-Eicosadienoyl Coenzyme A + Chsterol c → Cholesterol-Ester-8,11-Eico + CoA | endoplasmic reticulum | - | SOAT1 or SOAT2 | -
Steryl-Ester Acylhydrolase | Cholesterol-Ester-8,11-Eico + H2O → 8Z,11Z-Eicosadienoic Acid + Chsterol c + H+ | endoplasmic reticulum | - | LIPA or CEL | -
Acyl Coenzyme A:Cholesterol O-Acyltransferase | Tricosanoyl Coenzyme A + Chsterol c → Cholesterol-Ester-Trico + CoA | endoplasmic reticulum | - | SOAT1 or SOAT2 | -
Steryl-Ester Acylhydrolase | Cholesterol-Ester-Trico + H2O → Tricosanoic Acid + Chsterol c + H+ | endoplasmic reticulum | - | LIPA or CEL | -
Acyl Coenzyme A:Cholesterol O-Acyltransferase | Chsterol c + Tetracosanoyl CoA n C240CoA → Cholesterol-Ester-Tetraco + CoA | endoplasmic reticulum | - | SOAT1 or SOAT2 | -
Steryl-Ester Acylhydrolase | Cholesterol-Ester-Tetraco + H2O → Chsterol c + H+ + Lignoceric acid | endoplasmic reticulum | - | LIPA or CEL | -
Acyl Coenzyme A:Cholesterol O-Acyltransferase | Chsterol c + Nervonyl coenzyme A → Cholest-5-En-3Beta-Yl (15Z-Tetracosenoate) + CoA | endoplasmic reticulum | - | SOAT1 or SOAT2 | -
Steryl-Ester Acylhydrolase | Cholest-5-En-3Beta-Yl (15Z-Tetracosenoate) + H2O → Chsterol c + H+ + Nervonic acid | endoplasmic reticulum | - | LIPA or CEL | -
Acyl Coenzyme A:Cholesterol O-Acyltransferase | Chsterol c + Stearidonyl coenzyme A → Cholesterol-Ester-6,9,12,15-Octa + CoA | endoplasmic reticulum | - | SOAT1 or SOAT2 | -
Steryl-Ester Acylhydrolase | Cholesterol-Ester-6,9,12,15-Octa + H2O → Chsterol c + H+ + Stearidonic acid C18:4, n-3 | endoplasmic reticulum | - | LIPA or CEL | -
Acyl Coenzyme A:Cholesterol O-Acyltransferase | Chsterol c + Timnodonyl coenzyme A → Cholest-5-En-3Beta-Yl (5Z,8Z,11Z,14Z,17Z-Eicosapentaenoate) + CoA | endoplasmic reticulum | - | SOAT1 or SOAT2 | -
Steryl-Ester Acylhydrolase | Cholest-5-En-3Beta-Yl (5Z,8Z,11Z,14Z,17Z-Eicosapentaenoate) + H2O → Chsterol c + H+ + Timnodonic acid C20:5, n-3 | endoplasmic reticulum | - | LIPA or CEL | -
Acyl Coenzyme A:Cholesterol O-Acyltransferase | Chsterol c + Clupanodonyl CoA → Cholest-5-En-3Beta-Yl (7Z,10Z,13Z,16Z,19Z-Docosapentaenoate) + CoA | endoplasmic reticulum | - | SOAT1 or SOAT2 | -
Steryl-Ester Acylhydrolase | Cholest-5-En-3Beta-Yl (7Z,10Z,13Z,16Z,19Z-Docosapentaenoate) + H2O → Chsterol c + Clupanodonic acid + H+ | endoplasmic reticulum | - | LIPA or CEL | -
Acyl Coenzyme A:Cholesterol O-Acyltransferase | Chsterol c + Tetracosapentaenoyl coenzyme A, n-3 → Cholesterol-Ester-9,12,15,18,21-Tetra + CoA | endoplasmic reticulum | - | SOAT1 or SOAT2 | -
Steryl-Ester Acylhydrolase | Cholesterol-Ester-9,12,15,18,21-Tetra + H2O → Chsterol c + H+ + Tetracosapentaenoic acid, n-3 | endoplasmic reticulum | - | LIPA or CEL | -
Acyl Coenzyme A:Cholesterol O-Acyltransferase | Chsterol c + Tetracosahexaenoyl coenzyme A → Cholesterol-Ester-6,9,12,15,18,21-Tetra + CoA | endoplasmic reticulum | - | SOAT1 or SOAT2 | -
Steryl-Ester Acylhydrolase | Cholesterol-Ester-6,9,12,15,18,21-Tetra + H2O → Chsterol c + H+ + Tetracosahexaenoic acid, n-3 | endoplasmic reticulum | - | LIPA or CEL | -
Acyl Coenzyme A:Cholesterol O-Acyltransferase | 13Z,16Z,19Z-Docosatrienoyl Coenzyme A + Chsterol c → Cholesterol-Ester-13,16,19-Doco + CoA | endoplasmic reticulum | - | SOAT1 or SOAT2 | -
Steryl-Ester Acylhydrolase | Cholesterol-Ester-13,16,19-Doco + H2O → 13Z,16Z,19Z-Docosatrienoic Acid + Chsterol c + H+ | endoplasmic reticulum | - | LIPA or CEL | -
Acyl Coenzyme A:Cholesterol O-Acyltransferase | Chsterol c + Dihomo-gamma-linolenyl coenzyme A → Cholest-5-En-3Beta-Yl (8Z,11Z,14Z-Eicosatrienoate) + CoA | endoplasmic reticulum | - | SOAT1 or SOAT2 | -
Steryl-Ester Acylhydrolase | Cholest-5-En-3Beta-Yl (8Z,11Z,14Z-Eicosatrienoate) + H2O → Chsterol c + Dihomo-gamma-linolenic acid (n-6) + H+ | endoplasmic reticulum | - | LIPA or CEL | -
Acyl Coenzyme A:Cholesterol O-Acyltransferase | Cis,cis-11,14-eicosadienoyl-CoA + Chsterol c → Cholest-5-En-3Beta-Yl (11Z,14Z-Eicosadienoate) + CoA | endoplasmic reticulum | - | SOAT1 or SOAT2 | -
Steryl-Ester Acylhydrolase | Cholest-5-En-3Beta-Yl (11Z,14Z-Eicosadienoate) + H2O → 11Z,14Z-Eicosadienoic Acid + Chsterol c + H+ | endoplasmic reticulum | - | LIPA or CEL | -
Acyl Coenzyme A:Cholesterol O-Acyltransferase | 13Z,16Z-Docosadienoyl Coenzyme A + Chsterol c → Cholest-5-En-3Beta-Yl (13Z,16Z-Docosadienoate) + CoA | endoplasmic reticulum | - | SOAT1 or SOAT2 | -
Steryl-Ester Acylhydrolase | Cholest-5-En-3Beta-Yl (13Z,16Z-Docosadienoate) + H2O → 13Z,16Z-Docosadienoic Acid + Chsterol c + H+ | endoplasmic reticulum | - | LIPA or CEL | -
Acyl Coenzyme A:Cholesterol O-Acyltransferase | Chsterol c + Tetradecanoyl-CoA (n-C14:0CoA) → Cholest-5-En-3Beta-Yl Tetradecanoate + CoA | endoplasmic reticulum | - | SOAT1 or SOAT2 | -
Steryl-Ester Acylhydrolase | Cholest-5-En-3Beta-Yl Tetradecanoate + H2O → Chsterol c + H+ + Tetradecanoate (n-C14:0) | endoplasmic reticulum | - | LIPA or CEL | -
Acyl Coenzyme A:Cholesterol O-Acyltransferase | 9E-Tetradecenoyl Coenzyme A + Chsterol c → Cholest-5-En-3B-Yl (9Z-Tetradecenoate) + CoA | endoplasmic reticulum | - | SOAT1 or SOAT2 | -
Steryl-Ester Acylhydrolase | Cholest-5-En-3B-Yl (9Z-Tetradecenoate) + H2O → Chsterol c + H+ + Tetradecenoate (n-C14:1) | endoplasmic reticulum | - | LIPA or CEL | -
Acyl Coenzyme A:Cholesterol O-Acyltransferase | Cis-Myrist-7-Enoyl Coenzyme A + Chsterol c → Cholesterol-Ester-7-Tetrade + CoA | endoplasmic reticulum | - | SOAT1 or SOAT2 | -
Steryl-Ester Acylhydrolase | Cholesterol-Ester-7-Tetrade + H2O → 7Z-Tetradecenoic Acid + Chsterol c + H+ | endoplasmic reticulum | - | LIPA or CEL | -
Acyl Coenzyme A:Cholesterol O-Acyltransferase | Chsterol c + Pentadecanoyl Coenzyme A → Cholest-5-En-3B-Yl (Pentadecanoate) + CoA | endoplasmic reticulum | - | SOAT1 or SOAT2 | -
Steryl-Ester Acylhydrolase | Cholest-5-En-3B-Yl (Pentadecanoate) + H2O → Chsterol c + H+ + Pentadecanoate C150 | endoplasmic reticulum | - | LIPA or CEL | -
Acyl Coenzyme A:Cholesterol O-Acyltransferase | 7Z-Hexadecenoyl Coenzyme A + Chsterol c → Cholesterol-Ester-7-Hexa + CoA | endoplasmic reticulum | - | SOAT1 or SOAT2 | -
Steryl-Ester Acylhydrolase | Cholesterol-Ester-7-Hexa + H2O → 7Z-Hexadecenoic Acid + Chsterol c + H+ | endoplasmic reticulum | - | LIPA or CEL | -
Acyl Coenzyme A:Cholesterol O-Acyltransferase | Chsterol c + Heptadecanoyl coa → Cholest-5-En-3B-Yl (Heptadecanoate) + CoA | endoplasmic reticulum | - | SOAT1 or SOAT2 | -
Steryl-Ester Acylhydrolase | Cholest-5-En-3B-Yl (Heptadecanoate) + H2O → Chsterol c + H+ + Heptadecanoate C170 | endoplasmic reticulum | - | LIPA or CEL | -
Acyl Coenzyme A:Cholesterol O-Acyltransferase | 9E-Octadecenoic Acid + Chsterol c → Cholesterol-Ester-9-Octa + CoA | endoplasmic reticulum | - | SOAT1 or SOAT2 | -
Steryl-Ester Acylhydrolase | Cholesterol-Ester-9-Octa + H2O → Chsterol c + Elaidic acid + H+ | endoplasmic reticulum | - | LIPA or CEL | -
Acyl Coenzyme A:Cholesterol O-Acyltransferase | Nonadecanoyl Coenzyme A + Chsterol c → Cholest-5-En-3Beta-Yl Nonadecanoate + CoA | endoplasmic reticulum | - | SOAT1 or SOAT2 | -
Steryl-Ester Acylhydrolase | Cholest-5-En-3Beta-Yl Nonadecanoate + H2O → Nonadecanoic Acid + Chsterol c + H+ | endoplasmic reticulum | - | LIPA or CEL | -
Acyl Coenzyme A:Cholesterol O-Acyltransferase | Arachidyl coenzyme A + Chsterol c → Cholest-5-En-3Beta-Yl Eicosanoate + CoA | endoplasmic reticulum | - | SOAT1 or SOAT2 | -
Steryl-Ester Acylhydrolase | Cholest-5-En-3Beta-Yl Eicosanoate + H2O → Arachidic acid + Chsterol c + H+ | endoplasmic reticulum | - | LIPA or CEL | -
Acyl Coenzyme A:Cholesterol O-Acyltransferase | 11-cis-eicosenoyl-CoA + Chsterol c → Cholest-5-En-3Beta-Yl (11Z-Eicosenoate) + CoA | endoplasmic reticulum | - | SOAT1 or SOAT2 | -
Steryl-Ester Acylhydrolase | Cholest-5-En-3Beta-Yl (11Z-Eicosenoate) + H2O → 11-cis-eicosenoate + Chsterol c + H+ | endoplasmic reticulum | - | LIPA or CEL | -
Acyl Coenzyme A:Cholesterol O-Acyltransferase | 9Z-Eicosenoyl Coenzyme A + Chsterol c → Cholesterol-Ester-9-Eicose + CoA | endoplasmic reticulum | - | SOAT1 or SOAT2 | -
Steryl-Ester Acylhydrolase | Cholesterol-Ester-9-Eicose + H2O → 9Z-Eicosenoic Acid + Chsterol c + H+ | endoplasmic reticulum | - | LIPA or CEL | -
Acyl Coenzyme A:Cholesterol O-Acyltransferase | 5Z,8Z,11Z-Eicosatrienoyl Coenzyme A + Chsterol c → Cholesterol-Ester-5,8,11-Eico + CoA | endoplasmic reticulum | - | SOAT1 or SOAT2 | -
Steryl-Ester Acylhydrolase | Cholesterol-Ester-5,8,11-Eico + H2O → 5Z,8Z,11Z-Eicosatrienoic Acid + Chsterol c | endoplasmic reticulum | - | LIPA or CEL | -
Acyl Coenzyme A:Cholesterol O-Acyltransferase | Heneicosanoyl Coenzyme A + Chsterol c → Cholesterol-Ester-Heneico + CoA | endoplasmic reticulum | - | SOAT1 or SOAT2 | -
Steryl-Ester Acylhydrolase | Cholesterol-Ester-Heneico + H2O → Heneicosanoic Acid + Chsterol c + H+ | endoplasmic reticulum | - | LIPA or CEL | -
Acyl Coenzyme A:Cholesterol O-Acyltransferase | Chsterol c + Docosanoyl Coenzyme A → Cholest-5-En-3Beta-Yl Docosanoate + CoA | endoplasmic reticulum | - | SOAT1 or SOAT2 | -
Steryl-Ester Acylhydrolase | Cholest-5-En-3Beta-Yl Docosanoate + H2O → Chsterol c + Behenate, Docosanoate + H+ | endoplasmic reticulum | - | LIPA or CEL | -
Acyl Coenzyme A:Cholesterol O-Acyltransferase | Cis-13-docosenoyl-CoA + Chsterol c → Cholest-5-En-3B-Yl (13Z-Docosenoate) + CoA | endoplasmic reticulum | - | SOAT1 or SOAT2 | -
Steryl-Ester Acylhydrolase | Cholest-5-En-3B-Yl (13Z-Docosenoate) + H2O → Chsterol c + 13Z)-13-docosenoic acid + H+ | endoplasmic reticulum | - | LIPA or CEL | -
Acyl Coenzyme A:Cholesterol O-Acyltransferase | 11Z-Docosenoyl Coenzyme A + Chsterol c → Cholesterol-Ester-11-Docose + CoA | endoplasmic reticulum | - | SOAT1 or SOAT2 | -
Steryl-Ester Acylhydrolase | Cholesterol-Ester-11-Docose + H2O → 11Z-Docosenoic Acid + Chsterol c + H+ | endoplasmic reticulum | - | LIPA or CEL | -
Acyl Coenzyme A:Cholesterol O-Acyltransferase | Chsterol c + Hexacosanoyl CoA n C260CoA → Cholesterol-Ester-Hexacosa + CoA | endoplasmic reticulum | - | SOAT1 or SOAT2 | -
Steryl-Ester Acylhydrolase | Cholesterol-Ester-Hexacosa + H2O → Chsterol c + H+ + Hexacosanoate n C260 | endoplasmic reticulum | - | LIPA or CEL | -
Acyl Coenzyme A:Cholesterol O-Acyltransferase | 17Z-Hexacosenoyl Coenzyme A + Chsterol c → Cholesterol-Ester-Hexecose + CoA | endoplasmic reticulum | - | SOAT1 or SOAT2 | -
Steryl-Ester Acylhydrolase | Cholesterol-Ester-Hexecose + H2O → 17Z-Hexacosenoic Acid + Chsterol c + H+ | endoplasmic reticulum | - | LIPA or CEL | -
Acyl Coenzyme A:Cholesterol O-Acyltransferase | Chsterol c + Eicosatetranoyl coenzyme A → Cholesterol-Ester-8,11,14,17-Eico + CoA | endoplasmic reticulum | - | SOAT1 or SOAT2 | -
Steryl-Ester Acylhydrolase | Cholesterol-Ester-8,11,14,17-Eico + H2O → Chsterol c + Eicosatetranoic acid + H+ | endoplasmic reticulum | - | LIPA or CEL | -
Acyl Coenzyme A:Cholesterol O-Acyltransferase | Cervonyl coenzyme A + Chsterol c → Cholest-5-En-3Beta-Yl (4Z,7Z,10Z,13Z,16Z,19Z-Docosahexaenoate) + CoA | endoplasmic reticulum | - | SOAT1 or SOAT2 | -
Steryl-Ester Acylhydrolase | Cholest-5-En-3Beta-Yl (4Z,7Z,10Z,13Z,16Z,19Z-Docosahexaenoate) + H2O → Chsterol c + Cervonic acid, C22:6 n-3 + H+ | endoplasmic reticulum | - | LIPA or CEL | -
Acyl Coenzyme A:Cholesterol O-Acyltransferase | 11Z,14Z,17Z-Eicosatrienoyl Coenzyme A + Chsterol c → Cholesterol-Ester-11,14,17-Eico + CoA | endoplasmic reticulum | - | SOAT1 or SOAT2 | -
Steryl-Ester Acylhydrolase | Cholesterol-Ester-11,14,17-Eico + H2O → 11Z,14Z,17Z-Eicosatrienoic Acid + Chsterol c + H+ | endoplasmic reticulum | - | LIPA or CEL | -
Acyl Coenzyme A:Cholesterol O-Acyltransferase | Adrenyl coenzyme A + Chsterol c → Cholest-5-En-3Beta-Yl (7Z,10Z,13Z,16Z-Docosatetraenoate) + CoA | endoplasmic reticulum | - | SOAT1 or SOAT2 | -
Steryl-Ester Acylhydrolase | Cholest-5-En-3Beta-Yl (7Z,10Z,13Z,16Z-Docosatetraenoate) + H2O → Adrenic acid + Chsterol c + H+ | endoplasmic reticulum | - | LIPA or CEL | -
Acyl Coenzyme A:Cholesterol O-Acyltransferase | Chsterol c + Tetracosatetraenoyl coenzyme A → Cholesterol-Ester-9,12,15,18-Tetraco + CoA | endoplasmic reticulum | - | SOAT1 or SOAT2 | -
Steryl-Ester Acylhydrolase | Cholesterol-Ester-9,12,15,18-Tetraco + H2O → Chsterol c + H+ + Tetracosatetraenoic acid n-6 | endoplasmic reticulum | - | LIPA or CEL | -
Acyl Coenzyme A:Cholesterol O-Acyltransferase | Chsterol c + Tetracosapentaenoyl coenzyme A, n-6 → Cholesterol-Ester-6,9,12,15,18-Tetraco + CoA | endoplasmic reticulum | - | SOAT1 or SOAT2 | -
Steryl-Ester Acylhydrolase | Cholesterol-Ester-6,9,12,15,18-Tetraco + H2O → Chsterol c + H+ + Tetracosapentaenoic acid, n-6 | endoplasmic reticulum | - | LIPA or CEL | -
Acyl Coenzyme A:Cholesterol O-Acyltransferase | Chsterol c + Docosa-4,7,10,13,16-pentaenoyl coenzyme A → Cholesterol-Ester-4,7,10,13,16-Docosa + CoA | endoplasmic reticulum | - | SOAT1 or SOAT2 | -
Steryl-Ester Acylhydrolase | Cholesterol-Ester-4,7,10,13,16-Docosa + H2O → Chsterol c + Docosa-4,7,10,13,16-pentaenoic acid (n-6) + H+ | endoplasmic reticulum | - | LIPA or CEL | -
Lanosterol D24-reductase Biosynthesis of steroids EC:1.3.1.72 | 5alpha-Cholest-7-en-3beta-ol + NADP+ ⇌ 5alpha-Cholesta-7,24-dien-3beta-ol + H+ + NADPH | endoplasmic reticulum | 1.3.1.72 | DHCR24 | -
Lathosterol oxidase | 5alpha-Cholesta-7,24-dien-3beta-ol + H+ + NADPH + O2 → 7-Dehydrodesmosterol + 2 H2O + NADP+ | endoplasmic reticulum | - | SC5D | -
7-dehydrocholesterol reductase | 7-Dehydrodesmosterol + H+ + NADPH → Desmosterol; 3beta-cholesta-5,24-dien-3-ol + NADP+ | endoplasmic reticulum | 1.3.1.21 | DHCR7 | -
24-dehydrocholesterol reductase [Precursor] | Desmosterol; 3beta-cholesta-5,24-dien-3-ol + FADH2 → Chsterol c + FAD | endoplasmic reticulum | - | DHCR24 | -
24-dehydrocholesterol reductase [Precursor] | 5alpha-Cholesta-7,24-dien-3beta-ol + FADH2 → FAD + 5alpha-Cholest-7-en-3beta-ol | endoplasmic reticulum | - | DHCR24 or CYP7A1 | -
3-beta-hydroxysteroid-delta(8),delta(7)-isomerase | Zymosterol → 5alpha-Cholesta-7,24-dien-3beta-ol | endoplasmic reticulum | 5.3.3.5 | EBP | -
Delta24-sterol reductase Biosynthesis of steroids EC:1.3.1.72 | H+ + NADPH + Zymosterol → NADP+ + 5alpha-cholest-8-en-3beta-ol | endoplasmic reticulum | 1.3.1.72 | DHCR24 | -
C-4 methyl sterol oxidase | 4 Methylzymosterol intermediate 2 + NAD+ + O2 → CO2 + H+ + NADH + Zymosterol intermediate 2 | endoplasmic reticulum | - | MSMO1 or NSDHL | -
C-3 sterol dehydrogenase (4-methylzymosterol) | 4 Methylzymosterol intermediate 1 + NADP+ → 4 Methylzymosterol intermediate 2 + CO2 + H+ + NADPH | endoplasmic reticulum | - | NSDHL | -
Presqualene Diphosphate:Farnesyl-Diphosphate Farnesyltransferase | Presqualene Diphosphate + H+ + NADPH ⇌ NADP+ + Diphosphate + Squalene | endoplasmic reticulum | - | FDFT1 | -
Hydroxymethylglutaryl CoA reductase | CoA + R Mevalonate + 2 NADP+ ⇌ 2 H+ + Hydroxymethylglutaryl CoA + 2 NADPH | cytosol | 1.1.1.34 | HMGCR | -
Lecithin-Cholesterol Acyltransferase, Formation of 2-Oleoylglycerophosphocholine | Chsterol c + Phosphatidylcholine (homo sapiens) → 2-Oleoylglycerophosphocholine + Cholesterol ester (from FULLR2) | extracellular space | - | LCAT | -
Lecithin-Cholesterol Acyltransferase, Formation of 2-Stearoylglycerophosphocholine | Chsterol c + Phosphatidylcholine (homo sapiens) → 2-Stearoylglycerophosphocholine + Cholesterol ester (from FULLR2) | extracellular space | - | LCAT | -
Lecithin-Cholesterol Acyltransferase, Formation of Cholesterol-Ester (20:4) | Chsterol c + Phosphatidylcholine (homo sapiens) → Lysophosphatidylcholine (homo sapiens) + Cholesteryl Arachidonate, Cholesterol-Ester (20:4, Delta 5,8,11,14) | extracellular space | - | LCAT | -
Lecithin-Cholesterol Acyltransferase, Formation of 1-Pentadecanoylglycerophosphocholine | Chsterol c + Phosphatidylcholine (homo sapiens) → 1-Pentadecanoylglycerophosphocholine, Sn1-Lpc (15:0) + Cholesterol ester (from FULLR2) | extracellular space | - | LCAT | -
Lecithin-Cholesterol Acyltransferase, Formation of 1-Octadeca-Trienoylglycerophosphocholine (Delta 6, 9, 12) | Chsterol c + Phosphatidylcholine (homo sapiens) → 1-Octadeca-Trienoylglycerophosphocholine, Sn1-Lpc (18:3, Delta 6, 9, 12) + Cholesterol ester (from FULLR2) | extracellular space | - | LCAT | -
Lecithin-Cholesterol Acyltransferase, Formation of 1-Eicosenoylglycerophosphocholine (Delta 11) | Chsterol c + Phosphatidylcholine (homo sapiens) → 1-Eicosenoylglycerophosphocholine (Delta 11) ,Sn1-Lpc (20:1) + Cholesterol ester (from FULLR2) | extracellular space | - | LCAT | -
Lecithin-Cholesterol Acyltransferase, Formation of 1-Eicosatetraenoylglycerophosphocholine (Delta 8, 11, 14, 17) | Chsterol c + Phosphatidylcholine (homo sapiens) → 1-Eicosatetraenoylglycerophosphocholine (Delta 8, 11, 14, 17), Sn1-Lpc (20:4) + Cholesterol ester (from FULLR2) | extracellular space | - | LCAT | -
Lecithin-Cholesterol Acyltransferase, Formation of 1-Docosatetraenoylglycerophosphocholine (Delta 7, 10, 13, 16) | Chsterol c + Phosphatidylcholine (homo sapiens) → 1-Docosatetraenoylglycerophosphocholine (Delta 7, 10, 13, 16), Sn1-Lpc (22:4) + Cholesterol ester (from FULLR2) | extracellular space | - | LCAT | -
Lecithin-Cholesterol Acyltransferase, Formation of 1-Docosahexenoylglycerophosphocholine (Delta 4, 7, 10, 13, 16, 19) | Chsterol c + Phosphatidylcholine (homo sapiens) → 1-Docosahexenoylglycerophosphocholine (Delta 4, 7, 10, 13, 16, 19), Sn1-Lpc (22:6) + Cholesterol ester (from FULLR2) | extracellular space | - | LCAT | -
Lecithin-Cholesterol Acyltransferase, Formation of 1-Docosatetraenoyglycerophosphoethanolamine (22:4, Delta 7, 10, 13, 16) | Chsterol c + Phosphatidylethanolamine (homo sapiens) → 1-Docosatetraenoyglycerophosphoethanolamine (22:4, Delta 7, 10, 13, 16) + Cholesterol ester (from FULLR2) | extracellular space | - | LCAT | -